CellML model, repository pypi-data/pypi-mirror-349: Alternans and spiral breakup in a human ventricular tissue model

Publication: PMID 16565318

This is the ENDOCARDIAL CELL VARIANT of the model. This model was created by Penny Noble of Oxford University and is known to read in COR and PCEnv. A stimulus protocol has been added that allows the model to simulate multiple action potentials at 1Hz.
ABSTRACT: Ventricular fibrillation (VF) is one of the main causes of death in the Western world. According to one hypothesis, the chaotic excitation dynamics during VF are the result of dynamical instabilities in action potential duration (APD) the occurrence of which requires that the slope of the APD restitution curve exceeds 1. Other factors such as electrotonic coupling and cardiac memory also determine whether these instabilities can develop. In this paper we study the conditions for alternans and spiral breakup in human cardiac tissue. Therefore, we develop a new version of our human ventricular cell model, which is based on recent experimental measurements of human APD restitution and includes a more extensive description of intracellular calcium dynamics. We apply this model to study the conditions for electrical instability in single cells, for reentrant waves in a ring of cells, and for reentry in two-dimensional sheets of ventricular tissue. We show that an important determinant for the onset of instability is the recovery dynamics of the fast sodium current. Slower sodium current recovery leads to longer periods of spiral wave rotation and more gradual conduction velocity restitution, both of which suppress restitution-mediated instability. As a result, maximum restitution slopes considerably exceeding 1 (up to 1.5) may be necessary for electrical instability to occur. Although slopes necessary for the onset of instabilities found in our study exceed 1, they are within the range of experimentally measured slopes. Therefore, we conclude that steep APD restitution-mediated instability is a potential mechanism for VF in the human heart.
The original paper reference is cited below:
Alternans and spiral breakup in a human ventricular tissue model, K.H.W.J. ten Tusscher, A.V. Panfilov, Sep 2006, American Journal of Physiology, Heart and Circulatory Physiology, 291 3, H1088-1100. PubMed ID: 16565318

Component membrane
  values: V = -86.709 millivolt, R = 8.314 joule per mole kelvin, T = 310 kelvin, F = 96.485 coulomb per millimole, Cm = 185 picoF, V_c = 16404 micrometre3, stim_start = 10 millisecond, stim_period = 1000 millisecond, stim_duration = 1 millisecond, stim_amplitude = -52 picoA per picoF
  i_Stim = {stim_amplitude if time - floor(time / stim_period) * stim_period >= stim_start and time - floor(time / stim_period) * stim_period <= stim_start + stim_duration; otherwise 0}
  d(V)/dtime = -(i_K1 + i_to + i_Kr + i_Ks + i_CaL + i_NaK + i_Na + i_b_Na + i_NaCa + i_b_Ca + i_p_K + i_p_Ca + i_Stim)
Component reversal_potentials
  values: P_kna = 0.03
  E_Na = R * T / F * ln(Na_o / Na_i)
  E_K = R * T / F * ln(K_o / K_i)
  E_Ks = R * T / F * ln((K_o + P_kna * Na_o) / (K_i + P_kna * Na_i))
  E_Ca = 0.5 * R * T / F * ln(Ca_o / Ca_i)
Component inward_rectifier_potassium_current
  values: g_K1 = 5.405 nanoS per picoF
  alpha_K1 = 0.1 / (1 + exp(0.06 * (V - E_K - 200)))
  beta_K1 = (3 * exp(0.0002 * (V - E_K + 100)) + exp(0.1 * (V - E_K - 10))) / (1 + exp((-0.5) * (V - E_K)))
  xK1_inf = alpha_K1 / (alpha_K1 + beta_K1)
  i_K1 = g_K1 * xK1_inf * sqrt(K_o / 5.4) * (V - E_K)
Component rapid_time_dependent_potassium_current
  values: g_Kr = 0.153 nanoS per picoF
  i_Kr = g_Kr * sqrt(K_o / 5.4) * Xr1 * Xr2 * (V - E_K)
Component rapid_time_dependent_potassium_current_Xr1_gate
  values: Xr1 = 0.00448
  xr1_inf = 1 / (1 + exp((-26 - V) / 7))
  alpha_xr1 = 450 / (1 + exp((-45 - V) / 10))
  beta_xr1 = 6 / (1 + exp((V + 30) / 11.5))
  tau_xr1 = 1 * alpha_xr1 * beta_xr1
  d(Xr1)/dtime = (xr1_inf - Xr1) / tau_xr1
Component rapid_time_dependent_potassium_current_Xr2_gate
  values: Xr2 = 0.476
  xr2_inf = 1 / (1 + exp((V + 88) / 24))
  alpha_xr2 = 3 / (1 + exp((-60 - V) / 20))
  beta_xr2 = 1.12 / (1 + exp((V - 60) / 20))
  tau_xr2 = 1 * alpha_xr2 * beta_xr2
  d(Xr2)/dtime = (xr2_inf - Xr2) / tau_xr2
Component slow_time_dependent_potassium_current
  values: g_Ks = 0.392 nanoS per picoF
  i_Ks = g_Ks * Xs^2 * (V - E_Ks)
Component slow_time_dependent_potassium_current_Xs_gate
  values: Xs = 0.0087
  xs_inf = 1 / (1 + exp((-5 - V) / 14))
  alpha_xs = 1400 / sqrt(1 + exp((5 - V) / 6))
  beta_xs = 1 / (1 + exp((V - 35) / 15))
  tau_xs = 1 * alpha_xs * beta_xs + 80
  d(Xs)/dtime = (xs_inf - Xs) / tau_xs
Component fast_sodium_current
  values: g_Na = 14.838 nanoS per picoF
  i_Na = g_Na * m^3 * h * j * (V - E_Na)
Component fast_sodium_current_m_gate
  values: m = 0.00155
  m_inf = 1 / (1 + exp((-56.86 - V) / 9.03))^2
  alpha_m = 1 / (1 + exp((-60 - V) / 5))
  beta_m = 0.1 / (1 + exp((V + 35) / 5)) + 0.1 / (1 + exp((V - 50) / 200))
  tau_m = 1 * alpha_m * beta_m
  d(m)/dtime = (m_inf - m) / tau_m
Component fast_sodium_current_h_gate
  values: h = 0.7573
  h_inf = 1 / (1 + exp((V + 71.55) / 7.43))^2
  alpha_h = {0.057 * exp((-(V + 80)) / 6.8) if V < -40; otherwise 0}
  beta_h = {2.7 * exp(0.079 * V) + 310000 * exp(0.3485 * V) if V < -40; otherwise 0.77 / (0.13 * (1 + exp((V + 10.66) / (-11.1))))}
  tau_h = 1 / (alpha_h + beta_h)
  d(h)/dtime = (h_inf - h) / tau_h
Component fast_sodium_current_j_gate
  values: j = 0.7225
  j_inf = 1 / (1 + exp((V + 71.55) / 7.43))^2
  alpha_j = {((-25428) * exp(0.2444 * V) - 6.948e-06 * exp((-0.04391) * V)) * (V + 37.78) / 1 / (1 + exp(0.311 * (V + 79.23))) if V < -40; otherwise 0}
  beta_j = {0.02424 * exp((-0.01052) * V) / (1 + exp((-0.1378) * (V + 40.14))) if V < -40; otherwise 0.6 * exp(0.057 * V) / (1 + exp((-0.1) * (V + 32)))}
  tau_j = 1 / (alpha_j + beta_j)
  d(j)/dtime = (j_inf - j) / tau_j
Component sodium_background_current
  values: g_bna = 0.00029 nanoS per picoF
  i_b_Na = g_bna * (V - E_Na)
Component L_type_Ca_current
  values: g_CaL = 0.0398 litre per farad second
  i_CaL = g_CaL * d * f * f2 * fCass * 4 * (V - 15) * F^2 / (R * T) * (0.25 * Ca_ss * exp(2 * (V - 15) * F / (R * T)) - Ca_o) / (exp(2 * (V - 15) * F / (R * T)) - 1)
Component L_type_Ca_current_d_gate
  values: d = 3.164e-05
  d_inf = 1 / (1 + exp((-8 - V) / 7.5))
  alpha_d = 1.4 / (1 + exp((-35 - V) / 13)) + 0.25
  beta_d = 1.4 / (1 + exp((V + 5) / 5))
  gamma_d = 1 / (1 + exp((50 - V) / 20))
  tau_d = 1 * alpha_d * beta_d + gamma_d
  d(d)/dtime = (d_inf - d) / tau_d
Component L_type_Ca_current_f_gate
  values: f = 0.8009
  f_inf = 1 / (1 + exp((V + 20) / 7))
  tau_f = 1102.5 * exp((-(V + 27)^2) / 225) + 200 / (1 + exp((13 - V) / 10)) + 180 / (1 + exp((V + 30) / 10)) + 20
  d(f)/dtime = (f_inf - f) / tau_f
Component L_type_Ca_current_f2_gate
  values: f2 = 0.9778
  f2_inf = 0.67 / (1 + exp((V + 35) / 7)) + 0.33
  tau_f2 = 562 * exp((-(V + 27)^2) / 240) + 31 / (1 + exp((25 - V) / 10)) + 80 / (1 + exp((V + 30) / 10))
  d(f2)/dtime = (f2_inf - f2) / tau_f2
Component L_type_Ca_current_fCass_gate
  values: fCass = 0.9953
  fCass_inf = 0.6 / (1 + (Ca_ss / 0.05)^2) + 0.4
  tau_fCass = 80 / (1 + (Ca_ss / 0.05)^2) + 2
  d(fCass)/dtime = (fCass_inf - fCass) / tau_fCass
Component calcium_background_current
  values: g_bca = 0.000592 nanoS per picoF
  i_b_Ca = g_bca * (V - E_Ca)
Component transient_outward_current
  values: g_to = 0.073 nanoS per picoF
  i_to = g_to * r * s * (V - E_K)
Component transient_outward_current_s_gate
  values: s = 0.3212
  s_inf = 1 / (1 + exp((V + 28) / 5))
  tau_s = 1000 * exp((-(V + 67)^2) / 1000) + 8
  d(s)/dtime = (s_inf - s) / tau_s
Component transient_outward_current_r_gate
  values: r = 2.235e-08
  r_inf = 1 / (1 + exp((20 - V) / 6))
  tau_r = 9.5 * exp((-(V + 40)^2) / 1800) + 0.8
  d(r)/dtime = (r_inf - r) / tau_r
Component sodium_potassium_pump_current
  values: P_NaK = 2.724 picoA per picoF, K_mk = 1 millimolar, K_mNa = 40 millimolar
  i_NaK = P_NaK * K_o / (K_o + K_mk) * Na_i / (Na_i + K_mNa) / (1 + 0.1245 * exp((-0.1) * V * F / (R * T)) + 0.0353 * exp((-V) * F / (R * T)))
Component sodium_calcium_exchanger_current
  values: K_NaCa = 1000 picoA per picoF, K_sat = 0.1, alpha = 2.5, gamma = 0.35, Km_Ca = 1.38 millimolar, Km_Nai = 87.5 millimolar
  i_NaCa = K_NaCa * (exp(gamma * V * F / (R * T)) * Na_i^3 * Ca_o - exp((gamma - 1) * V * F / (R * T)) * Na_o^3 * Ca_i * alpha) / ((Km_Nai^3 + Na_o^3) * (Km_Ca + Ca_o) * (1 + K_sat * exp((gamma - 1) * V * F / (R * T))))
Component calcium_pump_current
  values: g_pCa = 0.1238 picoA per picoF, K_pCa = 0.0005 millimolar
  i_p_Ca = g_pCa * Ca_i / (Ca_i + K_pCa)
Component potassium_pump_current
  values: g_pK = 0.0146 nanoS per picoF
  i_p_K = g_pK * (V - E_K) / (1 + exp((25 - V) / 5.98))
Component calcium_dynamics
  values: Ca_i = 0.00013 millimolar, Ca_o = 2 millimolar, Ca_SR = 3.715 millimolar, Ca_ss = 0.00036 millimolar, R_prime = 0.9068, k1_prime = 0.15 per millimolar2 per millisecond, k2_prime = 0.045 per millimolar per millisecond, k3 = 0.06 per millisecond, k4 = 0.005 per millisecond, EC = 1.5 millimolar, max_sr = 2.5, min_sr = 1, V_rel = 0.102 per millisecond, V_xfer = 0.0038 per millisecond, K_up = 0.00025 millimolar, V_leak = 0.00036 per millisecond, Vmax_up = 0.006375 millimolar per millisecond, Buf_c = 0.2 millimolar, K_buf_c = 0.001 millimolar, Buf_sr = 10 millimolar, K_buf_sr = 0.3 millimolar, Buf_ss = 0.4 millimolar, K_buf_ss = 0.00025 millimolar, V_sr = 1094 micrometre3, V_ss = 54.68 micrometre3
  i_rel = V_rel * O * (Ca_SR - Ca_ss)
  i_up = Vmax_up / (1 + K_up^2 / Ca_i^2)
  i_leak = V_leak * (Ca_SR - Ca_i)
  i_xfer = V_xfer * (Ca_ss - Ca_i)
  O = k1 * Ca_ss^2 * R_prime / (k3 + k1 * Ca_ss^2)
  d(R_prime)/dtime = (-k2) * Ca_ss * R_prime + k4 * (1 - R_prime)
  k1 = k1_prime / kcasr
  k2 = k2_prime * kcasr
  kcasr = max_sr - (max_sr - min_sr) / (1 + (EC / Ca_SR)^2)
  ddt_Ca_i_total = (-(i_b_Ca + i_p_Ca - 2 * i_NaCa)) * Cm / (2 * V_c * F) + (i_leak - i_up) * V_sr / V_c + i_xfer
  ddt_Ca_sr_total = i_up - (i_rel + i_leak)
  ddt_Ca_ss_total = (-i_CaL) * Cm / (2 * V_ss * F) + i_rel * V_sr / V_ss - i_xfer * V_c / V_ss
  f_JCa_i_free = 1 / (1 + Buf_c * K_buf_c / (Ca_i + K_buf_c)^2)
  f_JCa_sr_free = 1 / (1 + Buf_sr * K_buf_sr / (Ca_SR + K_buf_sr)^2)
  f_JCa_ss_free = 1 / (1 + Buf_ss * K_buf_ss / (Ca_ss + K_buf_ss)^2)
  d(Ca_i)/dtime = ddt_Ca_i_total * f_JCa_i_free
  d(Ca_SR)/dtime = ddt_Ca_sr_total * f_JCa_sr_free
  d(Ca_ss)/dtime = ddt_Ca_ss_total * f_JCa_ss_free
Component sodium_dynamics
  values: Na_i = 10.355 millimolar, Na_o = 140 millimolar
  d(Na_i)/dtime = (-(i_Na + i_b_Na + 3 * i_NaK + 3 * i_NaCa)) / (V_c * F) * Cm
Component potassium_dynamics
  values: K_i = 138.4 millimolar, K_o = 5.4 millimolar
  d(K_i)/dtime = (-(i_K1 + i_to + i_Kr + i_Ks + i_p_K + i_Stim - 2 * i_NaK)) / (V_c * F) * Cm